Schematic description of proposed processes in the gill epithelium of Hyas araneus in response intermediate P CO 2exposure
Gene expression profiling in gills of the great spider crab Hyas araneus in response to ocean acidification and warming. Lars Harms, et al. BMC Genomics. 2014;15(1):789. PMC4176836, Figure 4

Schematic description of proposed processes in the gill epithelium of Hyas araneus in response intermediate P CO 2exposure. Medium-term hypercapnia acclimation leads to a shift to a new acid–base equilibrium by accumulation of hemolymph bicarbonate (HCO3−). CO2 is hydrated into H+ and HCO3− by cytoplasmic carbonic anhydrase (CA). Protons are actively pumped out of the epithelial cell by an apical vacuolar proton ATPase (V(H+)-ATPase), followed by a transport of HCO3− via a basolateral anion exchanger (AE) and/or ion channel, such as bestrophin (Best1). Increased energy demand is in part met by an enhanced expression of complex I (CI) and complex IV (CIV) of the electron transport system and possibly triggered by a soluble adenylyl cyclase (sAC) induced signalling pathway. sAC is stimulated by HCO3− and increases the formation of cyclic adenosine monophosphate (cAMP), which activates protein kinase A (PKA) that subsequently leads to an induced expression of CI and CIV. While enhanced aerobic metabolic processes increase the generation of oxidants, the cellular defence against oxidative stress is adversely affected by a lower production of NADPH due to a decrease of the pentose phosphate pathway enzyme glucose-6-phosphate dehydrogenase (G6PD). NADPH acts as reducing agent for the regeneration of reduced glutathione (GSH) to oxidised glutathione (GSSH). The symbols (+) and (−) mark significantly up- and down-regulated genes, respectively modified after [, ].
